Relations of Homo sapiens PAGE3 in Comparative Toxicogenomics Database, through Pathway Commons
This database curates links between chemicals and genes. Its gene-to-gene pairs are inferred by rule, often only because both genes are linked to the same chemical, so the cited papers may not show a direct effect.

PAGE3 is affected by 4,4'-sulfonyldiphenol [PMID 31601247]; CGP 52608 [PMID 28238834]; benzo[a]pyrene [PMID 27901495]; paracetamol [PMID 22230336].
PAGE3 is in a complex with RORA.